MNXR120635: trichodermin acyltransferase

Reaction: trichodermol (MNXM163908) + 2,4,6 octatrienedioyl-CoA (MNXM165602) = harzianum A (MNXM167892) + CoA (MNXM727276)
Mass and charge balanced.
Compounds:
- trichodermol (MNXM163908; metacycM:CPD-18429), C15H22O3, charge 0, SMILES CC1=C[C@H]2O[C@@H]3C[C@@H](O)[C@@](C)(C34CO4)[C@@]2(C)CC1
- 2,4,6 octatrienedioyl-CoA (MNXM165602; metacycM:CPD-18440), C29H37N7O19P3S, charge -5, SMILES CC(C)(COP(=O)([O-])OP(=O)([O-])OC[C@H]1O[C@@H](N2C=NC3=C2N=CN=C3N)[C@H](O)[C@@H]1OP(=O)([O-])[O-])[C@@H](O)C(=O)NCCC(=O)NCCSC(=O)/C=C\C=C\C=C\C(=O)[O-]
- harzianum A (MNXM167892; metacycM:CPD-18430), C23H27O6, charge -1, SMILES CC1=C[C@H]2O[C@@H]3C[C@@H](OC(=O)/C=C\C=C\C=C\C(=O)[O-])[C@@](C)(C34CO4)[C@@]2(C)CC1
- CoA (MNXM727276; chebi:57287), C21H32N7O16P3S, charge -4, SMILES CC(C)(COP(=O)([O-])OP(=O)([O-])OC[C@H]1O[C@@H](N2C=NC3=C2N=CN=C3N)[C@H](O)[C@@H]1OP(=O)([O-])[O-])[C@@H](O)C(=O)NCCC(=O)NCCS
EC numbers: 2.3.1

The same reaction in each source database:
- MetaCyc RXN-17071 (trichodermin acyltransferase): trichodermol + 2,4,6 octatrienedioyl-CoA => harzianum A + coenzyme A
- ModelSEED rxn45733 (trichodermin acyltransferase): 12,13-epoxy-trichothec-9-en-4beta-ol + 2,4,6 octatrienedioyl-CoA = CoA + harzianum A
